Duxbl2 (MGI:MGI:3710620)
Organism: Mus musculus
Type: Gene Ontology causal activity model

Annotated activities:
- MGI:3710620 has no recorded biological process [no data found: GO_REF:0000015]
- MGI:3710620 has no recorded molecular function [no data found: GO_REF:0000015]
Other statements:
- MGI:3710620 (located in nucleus) [direct assay: PMID 20063414]